MNXR114770: dTDP-4-amino-2,4-dideoxy-beta-L-xylose:2-oxoglutarate aminotransferase

Reaction: 2-oxoglutarate (MNXM1368744) + dTDP-4-amino-2,4-dideoxy-beta-L-xylose (MNXM164744) + H(+) (MNXM1) = dTDP-4-oxo-2-deoxy-beta-L-xylose (MNXM164749) + L-glutamate (MNXM741173)
Mass and charge balanced.
Compounds:
- 2-oxoglutarate (MNXM1368744; chebi:16810), C5H4O5, charge -2, SMILES O=C([O-])CCC(=O)C(=O)[O-]
- dTDP-4-amino-2,4-dideoxy-beta-L-xylose (MNXM164744; keggC:C21354), C15H25N3O13P2, charge 0, SMILES CC1=CN([C@H]2C[C@H](O)[C@@H](COP(=O)(O)OP(=O)(O)O[C@@H]3C[C@H](O)[C@@H](N)CO3)O2)C(=O)NC1=O
- H(+) (MNXM1; mnx:PROTON), H, charge 1, SMILES [H+]
- dTDP-4-oxo-2-deoxy-beta-L-xylose (MNXM164749; chebi:190747), C15H22N2O14P2, charge 0, SMILES CC1=CN([C@H]2C[C@H](O)[C@@H](COP(=O)(O)OP(=O)(O)O[C@@H]3C[C@H](O)C(=O)CO3)O2)C(=O)NC1=O
- L-glutamate (MNXM741173; chebi:29985), C5H8NO4, charge -1, SMILES [NH3+][C@@H](CCC(=O)[O-])C(=O)[O-]
EC numbers: 2.6.1.-

The same reaction in each source database:
- KEGG R11475 (dTDP-4-amino-2,4-dideoxy-beta-L-xylose:2-oxoglutarate aminotransferase): dTDP-4-amino-2,4-dideoxy-beta-L-xylose + 2-Oxoglutarate <=> dTDP-4-oxo-2-deoxy-beta-L-xylose + L-Glutamate
